Transcription factor: TXN2 (thioredoxin 2)
Species: Homo sapiens
Database: OmniPath curated transcription factor targets

Targets, with the resources that list them (2):
- HEBP1 (heme binding protein 1): KEGG
- KLF2 (KLF transcription factor 2): KEGG
